IMPDH1 (Homo sapiens): relations recorded in Recon X
Pathway Commons derived these pairs by rule from the database's reactions. Any PMIDs belong to those reactions, and may not test the pair.

IMPDH1 catalyses a step that follows the step catalysed by AKR1A1 [PMID 12009299, 12669231, 16464785]; AKR1B1 [PMID 12009299, 12669231, 16464785]; AMPD1 [PMID 1400401, 1429593, 2345176, 2902093, 7763314, 7903306 and 2 more]; AMPD2 [PMID 1400401, 1429593, 2345176, 2902093, 7646062, 7763314 and 4 more]; AMPD3 [PMID 1400401, 1429593, 2345176, 2902093, 7763314, 7903306 and 2 more]; ATIC [PMID 2902093, 7763314, 7903306, 8567683, 9378707, 11096114 and 4 more]; GMPR [PMID 218932, 7903306, 8188226, 12009299, 16359702, 16464785]; GMPR2 [PMID 218932, 7903306, 8188226, 12009299, 16359702, 16464785]; HPRT1 [PMID 942489, 2902093, 3008106, 5767308, 6093778, 6853490 and 3 more]; ITPA [PMID 7903306, 11278832, 16464785, 20081199].
IMPDH1 catalyses a step that precedes the step catalysed by GMPS [PMID 942489, 2902093, 7706277, 7763314, 7903306, 8089153 and 2 more]; NT5C2 [PMID 2848805, 2902093, 7763314, 15699053, 16464785].
IMPDH1 controls consumption of IMP(2-) [PMID 2902093, 7763314, 7903306, 16464785].
IMPDH1 controls production of 5'-xanthylate(2-) [PMID 2902093, 7763314, 7903306, 16464785].